Organism: Limosilactobacillus reuteri subsp. reuteri (strain JCM 1112) (Lactobacillus reuteri)

Sub-pathway: GMP from XMP (L-Gln route)
Step 1 of 1: GMP synthase [glutamine-hydrolyzing], gene guaA (LAR_1510), UniProt B2G994, EC 6.3.5.2
  XMP + L-glutamine + ATP + H2O = GMP + L-glutamate + AMP + diphosphate + 2 H(+) [RHEA:11680]
  Evidence for the pathway: by sequence model

Pathway: GMP biosynthesis (purine metabolism) in Limosilactobacillus reuteri subsp. reuteri (strain JCM 1112) (Lactobacillus reuteri).
